# Ethylmorphine
KEGG drug group DG01074

Class:
- Neuropsychiatric agent
- DG01564  Opioid receptor agonist
- DG01563  mu-Opioid receptor agonist
- Metabolizing enzyme substrate
- DG01633  CYP3A/CYP3A4 substrate
- DG02913  CYP3A4 substrate

Members:
- D07929  Ethylmorphine (BAN)
- D02205  Ethylmorphine hydrochloride hydrate (JP19)

Comment:
- ATC code: R05DA01 S01XA06
